hydroquinone
Oryctolagus cuniculus, Comparative Toxicogenomics Database, MeSH C031927

Hydroquinone results in decreased expression of protein:
- ABCB1, RELA (PMID 26343984)

Hydroquinone results in decreased expression of mRNA:
- ABCB1 (PMID 26343984)

Effects on cell and tissue processes:
- ABCB1 protein affects the reaction [hydroquinone results in increased apoptotic process], in Bone Marrow, Mesenchymal Stem Cells, Cells, Cultured (PMID 26343984)
- hydroquinone results in increased apoptotic process, in Bone Marrow, Mesenchymal Stem Cells, Cells, Cultured (PMID 26343984)
- ABCB1 protein affects the reaction [hydroquinone results in decreased cellular metabolic process], in Bone Marrow, Mesenchymal Stem Cells, Cells, Cultured (PMID 26343984)
- hydroquinone results in decreased cellular metabolic process, in Bone Marrow, Mesenchymal Stem Cells, Cells, Cultured (PMID 26343984)
